Organism: Geobacillus thermodenitrificans (strain NG80-2)

Member: Cobyric acid synthase, gene cobQ (GTNG_1684), UniProt A4INZ4
  Function: Catalyzes amidations at positions B, D, E, and G on adenosylcobyrinic A,C-diamide. NH(2) groups are provided by glutamine, and one molecule of ATP is hydrogenolyzed for each amidation.
  Evidence for the pathway: by sequence model

Sub-pathway: cob(II)yrinate a,c-diamide from sirohydrochlorin (anaerobic route)
Step 6 of 10: Cobalt-precorrin-5B C(1)-methyltransferase, gene cbiD (GTNG_1690), UniProt A4IP00, EC 2.1.1.195
  Co-precorrin-5B + S-adenosyl-L-methionine = Co-precorrin-6A + S-adenosyl-L-homocysteine [RHEA:26285]
  Evidence for the pathway: by sequence model

Sub-pathway: adenosylcobalamin from cob(II)yrinate a,c-diamide
Step 7 of 7: Adenosylcobinamide-GDP ribazoletransferase, gene cobS (GTNG_2193), UniProt A4IQD8, EC 2.7.8.26
  alpha-ribazole + adenosylcob(III)inamide-GDP = adenosylcob(III)alamin + GMP + H(+) [RHEA:16049]
  alpha-ribazole 5'-phosphate + adenosylcob(III)inamide-GDP = adenosylcob(III)alamin 5'-phosphate + GMP + H(+) [RHEA:23560]
  Cofactors: Mg(2+)
  Location: Cell membrane; Multi-pass membrane protein
  Function: Joins adenosylcobinamide-GDP and alpha-ribazole to generate adenosylcobalamin (Ado-cobalamin). Also synthesizes adenosylcobalamin 5'-phosphate from adenosylcobinamide-GDP and alpha-ribazole 5'-phosphate.
  Evidence for the pathway: by sequence model

Pathway: adenosylcobalamin biosynthesis (cofactor biosynthesis) in Geobacillus thermodenitrificans (strain NG80-2).
